RPB4-RPB7 subcomplex
Organism: Saccharomyces cerevisiae S288C
Complex Portal accession: CPX-1891
Also called: RPB4/7 complex
Assembly: Heterodimer

Shuttles between the nucleus and cytoplasm and mediates both transcription and the two major cytoplasmic mRNA decay pathways, enhancing the deadenylation process of specific mRNAs. Interacts with components of the translation initiation factor 3 (eIF3), and is required for efficient translation initiation. Efficient translation in the cytoplasm depends on association of RPB4/7 with RNA polymerase II (CPX-2662) in the nucleus.

Gene Ontology: nuclear-transcribed mRNA catabolic process, deadenylation-dependent decay (GO:0000288); single-stranded RNA binding (GO:0003727); DNA-templated transcription initiation (GO:0006352); RNA polymerase II, core complex (GO:0005665); P-body (GO:0000932); RPB4-RPB7 complex (GO:1990328)

Components:
RPB4 (DNA-directed RNA polymerase II subunit RPB4, UniProt P20433), 1 copy
RPB7 (DNA-directed RNA polymerase II subunit RPB7, UniProt P34087), 1 copy

PDB structures: 1Y14
Evidence: physical interaction evidence used in manual assertion (ECO:0000353); intact:EBI-1041332
References: PMID 11087726